Automatic matches of the figure's words to Homo sapiens gene names (unchecked): PAH, HPD

Caption: The stippled arrow illustrates the polymerization of autoxidated homogentisate to make pyomelanin. PAH, phenylalanine hydroxylase; AT, amino acid transferase; HPPD/Lly, 4-hydroxyphenylpyruvate dioxygenase/legiolysin; HmgA, homogentisate-1,2-dioxygenase; HmgC, maleylacetoacetate isomerase; HmgB, fumarylacetoacetate hydrolase. The two L. pneumophila mutants used in this work are marked by asterisks and their gene names are shown (in italics).
Paper: Phenylalanine Hydroxylase from Legionella pneumophila Is a Thermostable Enzyme with a Major Functional Role in Pyomelanin Synthesis. Marte I. Flydal, et al. PLoS One. 2012;7(9):e46209. PMC3458870, F1
Pathway figure: Phenylalanine Hydroxylase from Legionella pneumophila Is a Thermostable Enzyme with a Major Functional Role in Pyomelanin Synthesis
